(GlcA)2(GlcNAc)1(S)2 (cpd21731) in ModelSEED biochemistry

KEGG G13039

Formed in:
- H2O + (GlcA)2(GlcNAc)2(S)2 <=> N-Acetyl-D-glucosamine + (GlcA)2(GlcNAc)1(S)2 (rxn31536)
Consumed in:
- H2O + (GlcA)2(GlcNAc)1(S)2 <=> Sulfate + (GlcA)2(GlcNAc)1(S)1 (rxn39871)